Caption: Diagram of the central pathways impacted in the serum and urine of puppies (at 2 days) by maternal supplementation with Saccharomyces boulardii. The arrow (↓) means a lower abundance of metabolites and the arrow (↑) a higher relative abundance in Saccharomyces boulardii compared to the placebo group. Urine metabolites are written in red, urine metabolites in green and metabolites found modified in both in orange (Hydroxyphenyl lactate)
Paper: Maternal oral supplementation with Saccharomyces boulardii I-1079 during gestation and early lactation impacts the early growth rate and metabolic profile of newborn puppies. Ilyas Bendahmane, et al. Front Nutr. 2025;12(NA). PMC11903263, F8
Pathway figure: Central pathways impacted in the serum and urine of puppies (at 2 days) by maternal supplementation with Saccharomyces boulardii
